# unc-5
Organism: Caenorhabditis elegans
Protein name: Netrin receptor unc-5

Ligands in cell-cell communication lists:
1. slt-1 (Slit homolog 1 protein): listed by Armingol 2022; Cell migration; secreted; Slit (dorsal nerve cord) to Immunoglobulin; putative based on literature
2. unc-129 (BMP-like protein unc-129): listed by Armingol 2022; Cell migration; secreted; BMP non-canonical to Immunoglobulin; literature supported
3. unc-6 (Netrin unc-6): listed by Armingol 2022; Cell migration; secreted; Netrin (dorsal-ventral) to Immunoglobulin; literature supported